Carbon Assimilation Network in Escherichia coli Is Densely Connected and Largely Sign-Determined by Directions of Metabolic Fluxes
The Carbon Assimilation Network in Escherichia coli Is Densely Connected and Largely Sign-Determined by Directions of Metabolic Fluxes. Valentina Baldazzi, et al. PLoS Comput Biol. 2010 Jun;6(6):e1000812. PMC2883603, Figure 4

The graphical conventions are explained in the legend. The metabolic part includes the glycolysis/gluconeogenesis pathways as well as a simplified description of the PTS system (adapted from ), via the phosphorylated and non-phosphorylated form of its enzymes (represented by PTSp and PTS, respectively). The pentose-phosphate pathway (PPP) is not explicitly described but we take into account that a small pool of G6P escapes the upper part of glycolysis. Graphically, the PPP is represented as a ‘super-reaction’, in which elementary steps are lumped together. At the level of the global regulators the network includes the control of the DNA supercoiling level, the accumulation of the sigma factor RpoS and the CrpcAMP complex, and the regulatory role exerted by the fructose repressor FruR. A complete description of the model can be found in Sec. 1 of . Proteins are shown in red, and metabolites in blue.

Possible Homo sapiens genes, matched automatically to the figure's text: RASA1, FBP1, PTS, ENO3, ENO4, EGFLAM, PVR, ENO1, GNA12, ENO2, MFAP1, WDTC1, CRP
